Pathway figure: A general schematic diagram of the metabolic pathway related to anthocyanin biosynthesis
Paper: Identification of Two Novel R2R3-MYB Transcription factors, PsMYB114L and PsMYB12L, Related to Anthocyanin Biosynthesis in Paeonia suffruticosa. Xinpeng Zhang, et al. Int J Mol Sci. 2019 Mar;20(5):1055. PMC6429501, Figure 1
Possible Homo sapiens genes, matched automatically to the figure's text: LYST

Caption: A general schematic diagram of the metabolic pathway related to anthocyanin biosynthesis. CHS, chalcone synthase; CHI, chalcone isomerase; F3H, flavanone 3-hydroxylase; F3′H, flavonoid 3′-hydroxylase; DFR, dihydroflavonol 4-reductase; ANS, anthocyanidin synthase; FLS, flavonol synthase; ANR, anthocyanidin reductase.
